3'-5' exoribonuclease 1 (EC 3.1.-.-): catalytic mechanism

3'-5' exoribonuclease (3'hExo) from Homo sapiens is a DEDDh family member. It contains the invariant DEDD working with H sequence of residues. 3'hExo targets human histone mRNAs and degrades them in a 3' to 5' direction in a sequence specific manner.
Reference protein: 3'-5' exoribonuclease 1, ERI1 (Q8IV48) of Homo sapiens (Human)
Reaction: RNA (poly(A)) (CHEBI:8756) + water (CHEBI:15377) => 2 RNA (poly(A)) (CHEBI:8756)

Mechanism proposal 1 (rating 3 of 3): His 293 acts as a general base by deprotonating a water molecule, activating it for nucleophilic attack. The activated water molecule nucleophilically attacks the last phosphorus atom, breaking the phosphodiester bond of the terminal residue of the oligonucleotide chain. A negatively charged, pentacoordinate intermediate is formed, which is stabilised by the MgA ion. Glu 136 deprotonates the O atom of the intermediate, collapsing it to form the products.
Step 1. His293 abstracts a proton from a water which can then acts as a nucleophile and attacks the last phosphorus atom.
Step 2. The deprotonation of the five-coordinate phosphorane intermediate by Glu126 initiates an elimination which results in the cleavage of the phosphodiester bond.
Chemical components: bimolecular nucleophilic addition, inferred reaction step, overall product formed, unimolecular elimination by the conjugate base, intermediate collapse, overall reactant used, intermediate formation, proton transfer
References: Crystallographic Structure of the Nuclease Domain of 3′hExo, a DEDDh Family Member, Bound to rAMP (PMID:15451662)

Catalytic residues:
- Asp298 (Asp298 in PDB 1w0h chain A, CATH 3.30.420.10): metal ligand
- Asp234 (Asp234 in PDB 1w0h chain A, CATH 3.30.420.10): metal ligand
- Asp134 (Asp134 in PDB 1w0h chain A, CATH 3.30.420.10): metal ligand
- His293 (His293 in PDB 1w0h chain A, CATH 3.30.420.10): electrostatic stabiliser, proton acceptor
- Glu136 (Glu136 in PDB 1w0h chain A, CATH 3.30.420.10): electrostatic stabiliser, metal ligand, proton acceptor
